glutathione-disulfide reductase
Rhea reaction RHEA:11740

Enzyme classification: EC 1.8.1.7, glutathione-disulfide reductase
Equation: 2 glutathione + NADP(+) = glutathione disulfide + NADPH + H(+)
Left side:
- 2 x glutathione [glutathionate(1−)]: CHEBI:57925; formula C10H16N3O6S, charge -1; SMILES [NH3+][C@@H](CCC(=O)N[C@@H](CS)C(=O)NCC(=O)[O-])C(=O)[O-]
- NADP(+) [NADP(3−)]: CHEBI:58349; formula C21H25N7O17P3, charge -3; SMILES NC(=O)c1ccc[n+]([C@@H]2O[C@H](COP(=O)([O-])OP(=O)([O-])OC[C@H]3O[C@@H](n4cnc5c(N)ncnc54)[C@H](OP(=O)([O-])[O-])[C@@H]3O)[C@@H](O)[C@H]2O)c1
Right side:
- glutathione disulfide [glutathione disulfide(2−)]: CHEBI:58297; formula C20H30N6O12S2, charge -2; SMILES [NH3+][C@@H](CCC(=O)N[C@@H](CSSC[C@H](NC(=O)CC[C@H]([NH3+])C(=O)[O-])C(=O)NCC(=O)[O-])C(=O)NCC(=O)[O-])C(=O)[O-]
- NADPH [NADPH(4−)]: CHEBI:57783; formula C21H26N7O17P3, charge -4; SMILES NC(=O)C1=CN([C@@H]2O[C@H](COP(=O)([O-])OP(=O)([O-])OC[C@H]3O[C@@H](n4cnc5c(N)ncnc54)[C@H](OP(=O)([O-])[O-])[C@@H]3O)[C@@H](O)[C@H]2O)C=CC1
- H(+) [hydron]: CHEBI:15378; formula H, charge 1; SMILES [H+]
Reaction SMILES (left to right): [NH3+][C@@H](CCC(=O)N[C@@H](CS)C(=O)NCC(=O)[O-])C(=O)[O-].[NH3+][C@@H](CCC(=O)N[C@@H](CS)C(=O)NCC(=O)[O-])C(=O)[O-].NC(=O)C1=CC=C[N+]([C@@H]2O[C@H](COP(=O)([O-])OP(=O)([O-])OC[C@H]3O[C@@H](N4C=NC5=C4N=CN=C5N)[C@H](OP(=O)([O-])[O-])[C@@H]3O)[C@@H](O)[C@H]2O)=C1>>[NH3+][C@@H](CCC(=O)N[C@@H](CSSC[C@H](NC(=O)CC[C@H]([NH3+])C(=O)[O-])C(=O)NCC(=O)[O-])C(=O)NCC(=O)[O-])C(=O)[O-].NC(=O)C1=CN([C@@H]2O[C@H](COP(=O)([O-])OP(=O)([O-])OC[C@H]3O[C@@H](N4C=NC5=C4N=CN=C5N)[C@H](OP(=O)([O-])[O-])[C@@H]3O)[C@@H](O)[C@H]2O)C=CC1.[H+]
Status: approved, chemically balanced.
Gene Ontology function: GO:0004362 glutathione-disulfide reductase (NADPH) activity
Cross-references: EcoCyc GLUTATHIONE-REDUCT-NADPH-RXN; MetaCyc GLUTATHIONE-REDUCT-NADPH-RXN; M-CSA M0006; Reactome R-HSA-3323079.2; Reactome R-HSA-71682.5; KEGG R00115

Enzymes curated in Swiss-Prot (33 proteins, 30 organisms):
- Caenorhabditis elegans: trxr-2, Probable glutathione reductase 2 (P30635); gsr-1, Glutathione reductase, mitochondrial (Q93379; experimental; PMID:23593298)
- Dictyostelium discoideum (Social amoeba): gsr, Glutathione reductase (Q8T137; physiological direction right-to-left; experimental; PMID:16678813)
- Escherichia coli (strain K12): gor, Glutathione reductase (P06715; experimental; PMID:6393625)
- Homo sapiens (Human): GSR, Glutathione reductase, mitochondrial (P00390; experimental; PMID:17185460)
- Plasmodium falciparum (isolate 3D7): GR, Glutathione reductase (O15770; physiological direction right-to-left; experimental; PMID:12729762)
- Plasmodium falciparum (isolate K1 / Thailand): GR, Glutathione reductase (Q94655; physiological direction right-to-left; experimental; PMID:12729762, PMID:8631352)
- Saccharomyces cerevisiae (strain ATCC 204508 / S288c) (Baker's yeast): GLR1, Glutathione reductase (P41921; experimental; PMID:19049979, PMID:7737505)
- Schizosaccharomyces pombe (strain 972 / ATCC 24843) (Fission yeast): pgr1, Glutathione reductase (P78965; physiological direction right-to-left; experimental; PMID:9287302)
- Arabidopsis thaliana (Mouse-ear cress): EMB2360, Glutathione reductase, chloroplastic (P42770; by similarity); At3g24170, Glutathione reductase, cytosolic (P48641; by similarity)
- Brassica rapa subsp. pekinensis (Chinese cabbage) (Brassica pekinensis): GR1, Glutathione reductase, cytosolic (O04955; by similarity)
- Burkholderia cepacia (Pseudomonas cepacia): gor, Glutathione reductase (P48639; by similarity)
- Callithrix jacchus (White-tufted-ear marmoset) (Simia Jacchus): GSR, Glutathione reductase, mitochondrial (A2TIL1; by similarity)
- Candida glabrata (strain ATCC 2001 / BCRC 20586 / JCM 3761 / NBRC 0622 / NRRL Y-65 / CBS 138) (Yeast) (Nakaseomyces glabratus): GLR1, Glutathione reductase (Q6FRV2; by similarity)
- Debaryomyces hansenii (strain ATCC 36239 / CBS 767 / BCRC 21394 / JCM 1990 / NBRC 0083 / IGC 2968) (Yeast) (Torulaspora hansenii): GLR1, Glutathione reductase (Q6BPI1; by similarity)
- Eremothecium gossypii (strain ATCC 10895 / CBS 109.51 / FGSC 9923 / NRRL Y-1056) (Yeast) (Ashbya gossypii): GLR1, Glutathione reductase (Q74ZK4; by similarity)
- Glycine max (Soybean) (Glycine hispida): GR, Glutathione reductase, chloroplastic (P48640; by similarity)
- Haemophilus influenzae (strain ATCC 51907 / DSM 11121 / KW20 / Rd): gor, Glutathione reductase (P43783; by similarity)
- Kluyveromyces lactis (strain ATCC 8585 / CBS 2359 / DSM 70799 / NBRC 1267 / NRRL Y-1140 / WM37) (Yeast) (Candida sphaerica): GLR1, Glutathione reductase (Q6HA23; by similarity)
- Mus musculus (Mouse): Gsr, Glutathione reductase, mitochondrial (P47791; by similarity)
- Neurospora crassa (strain ATCC 24698 / 74-OR23-1A / CBS 708.71 / DSM 1257 / FGSC 987): gtr-1, Glutathione reductase (Q873E8; by similarity)
- Nicotiana tabacum (Common tobacco): GOR, Glutathione reductase, chloroplastic (P80461; by similarity)
- Nostoc sp. (strain PCC 7120 / SAG 25.82 / UTEX 2576): gor, Glutathione reductase (P48638; by similarity)
- Oryza sativa subsp. japonica (Rice): GRC2, Glutathione reductase, cytosolic (P48642; by similarity)
- Pisum sativum (Garden pea) (Lathyrus oleraceus): GR, Glutathione reductase, chloroplastic/mitochondrial (P27456; by similarity); Glutathione reductase, cytosolic (Q43621; by similarity)
- Pseudomonas aeruginosa (strain ATCC 15692 / DSM 22644 / CIP 104116 / JCM 14847 / LMG 12228 / 1C / PRS 101 / PAO1): gor, Glutathione reductase (P23189; by similarity)
- Rattus norvegicus (Rat): Gsr, Glutathione reductase (P70619; by similarity)
- Spinacia oleracea (Spinach): Glutathione reductase, chloroplastic (Q43154; by similarity)
- Spirulina sp: Glutathione reductase (P11804; by similarity)
- Streptococcus thermophilus: gor, Glutathione reductase (Q60151; by similarity)
- Yarrowia lipolytica (strain CLIB 122 / E 150) (Yeast) (Candida lipolytica): GLR1, Glutathione reductase (Q6C5H4; by similarity)

Literature: PMID:3656429, PMID:1524433, PMID:23593298, PMID:6822532, PMID:2585516, PMID:18638483, PMID:1888731, PMID:10969088
